MNXR147074: acyl-CoA:sn-glycerol-3-phosphate 1-O-acyltransferase

Reaction: sn-glycerol 3-phosphate (MNXM66) + Acyl-CoA (MNXM729261) = CoA (MNXM727276) + 1-Acyl-sn-glycerol 3-phosphate (MNXM728511)
Not balanced or not checked.
EC numbers: 2.3.1.15 (glycerol-3-phosphate 1-O-acyltransferase)

The same reaction in each source database:
- ModelSEED rxn05901 (acyl-CoA:sn-glycerol-3-phosphate 1-O-acyltransferase; R00851): H+ + Glycerol-3-phosphate + Acyl-CoA = CoA + 1-Acyl-sn-glycerol 3-phosphate
